Caption: The Hippo pathway acts as an endogenous block to sustained mammalian MG proliferation and reprogramming. MG normally express low levels of the S phase-promoting protein cyclin D1 (CyD), which is a direct transcriptional target of YAP/TEAD. However, due to co-expression of the cyclin kinase inhibitor p27KIP1, cyclin D1 activity is repressed and MG are kept in a quiescent state. Upon retinal damage, p27KIP1 expression is lost coincident with upregulation of cyclin D1 expression and activity, which triggers MG to enter the S phase. However, over an additional 12-24 h, the MG exit the cell cycle and are prevented from expanding clonally into a proliferative, progenitor-like population. This block in MG cell cycle re-entry is due to Hippo pathway-mediated phosphorylation of YAP, which leads to YAP cytoplasmic retention or ubiquitin degradation. As a consequence, YAP is kept out of the nucleus and cyclin D1 is not expressed in MG.
Paper: Awakening the regenerative potential of the mammalian retina. James F. Martin, et al. Development. 2019 Dec 1;146(23):dev182642. PMC6918753, F2
Pathway figure: Hippo pathway acts as an endogenous block to sustained mammalian MG proliferation and reprogramming
